bisphenol A (part 2 of 7)
Danio rerio, Comparative Toxicogenomics Database, MeSH C006780

- ugt5e1, ugt5g1, uhmk1, uhrf1, ulk3, umps, unc119b, unc50, uncx4.1, unk, upf1, upf3b, uprt, uqcrc2b, urm1, urod, uros, use1, usf1, usf1l, uso1, usp1, usp10, usp12a, usp14, usp20, usp22, usp25, usp3, usp33, usp37, usp39, usp42, usp44, usp48, usp5, usp7, utp11, utp15, utp18, utp23, utp25, utp4, utp6, uvrag, uxs1, uxt, vac14, vamp3, vamp4, vamp8, vapa, vapal, vapb, vasna, vcp, vcpkmt, vdac1, vdac2, veph1, vezf1a, vezf1b, vhl, vipas39, vkorc1l1, vmp1, vps11, vps13a, vps26bl, vps28, vps35, vps41, vps45, vps4a, vps4b, vps52, vps54, vrk1, vta1, vti1a, vwa5b1, wacb, wasb, washc3, wasla, waslb, wbp2, wdfy1, wdfy2, wdr12, wdr18, wdr3, dcaf10, wdr36, wdr4, wdr41, wdr45b, wdr48b, wdr5, wdr55, wdr73, wdr75, wdr83, wee1, wipi2, wnt8a, wrap53, wsb1, wscd2, wtap, wwp2, xiap, xkr7b, xkr8.3, xkrx, xpo4, xpo6, xrcc1, xrcc3, xrcc5, xrcc6, yaf2, yars1, ybey, ybx1, yes1, yif1a, yif1b, yipf2, yipf3, yipf4, yipf5, yipf6, yju2, yju2b, ykt6, ypel3, ypel5, yrk, ythdf1, ythdf3, ywhaba, ywhabb, ywhabl, ywhae1, yy1a, yy1b, zbtb12.2, zbtb14, zbtb16a (PMID 21786754)
- zbtb22b, zbtb2a, zbtb2b, zbtb33, zbtb49, zbtb8b, zc3h10, zc3h15, zc3h7a, zc3hc1, zcchc14, zcchc8, zcrb1, zdhhc13, zdhhc18a, zdhhc23b, zdhhc24, zdhhc4, zdhhc6, zdhhc7, zdhhc8b, zer1, zfand2a, zfand5a, zfand5b, zfp36l1a, zfp36l2, zfpl1, zfpm2b, zfr, zfyve28, zfyve9a, zgpat, zhx2a, zhx3b, zmpste24, zmym4.1, zmynd19, znf143b, znf207a, znf277, znf292a, znf292b, znf326, noazfp, znf346, cyria, znf438, znf513a, znf592, znf593, znf598, znf609b, znf622, ZNF644, znf711, znf865, znrd2, zp2l1, zp3a.1, zpr1, zswim7, zup1 (PMID 21786754)
- abca4b, abi1b, abl2, ahr1b, als2b, ankrd33ab, ano8a, arhgap32b, arhgef11, arnt, asxl1, atf2, atxn7l3a, bhlhe23, bicc1a, bptf, brd1b, brdt, cabp5a, cacna1fa, cblb, ccser2b, cecr2, chrnb5b, crebbpa, dcdc2b, def6b, dgke, dlg1a, dnm1a, dock9b, elk4, eml1, ep400, ephb6, eps8a, esrrd, esrrgb, fam167ab, fezf2, fgl2b, foxg1a, foxg1b, gabra6a, gabrr1, gabrr2a, gja10b, gja9b, gmip, gnb3a, grik1b, grin3a, guca1aa, guca1b, guca1c, guca1d, gucy2f, hdlbpb, hecw2b, hivep1, hmx1, hoxc12b, inppl1b, rbp3, irbpl, irs2b, irx6a, itsn2a, kat2b, kcna4, kcnb2a, kcnj1a.3, kcnj1a.6, kcnv2a, kif21b, kif26aa, lca5, lhx3, lhx4, lrriq1, map4k3b, mapk8b, mast3b, matr3l1.1, mllt1b, msnb, myo3a, myo7ab, nav3, ncoa6, nf1b, npr2, ntf3, opn1lw1, opn1mw2, opn4.1, opn4a, opn6b, otofa, pax6b, pde6b, pdzd8, plekha6, plekhd1, plekho1b, ppm1na, ppp1r18, prkd1, prph2lb, ptk2aa, rapgef5a, rasa3, rbp4l, rfx3, rgs11, rorab, rp1l1a, rpe65a, rpgrip1, samd10b, samsn1b, satb2, setd1ba, sfmbt2, shank1, slc24a5, slc4a5b, slco1c1, sos2, sox8a, spsb3a, stxbp4, tacc1, taok2b, tjp1a, tnk2a, tnk2b, tnrc6c1, trim71, ubr2, unc119c, unkl, unm_sa1614, usp47, usp54a, vav2, vsx1, whrna (PMID 30248606)
- acp2, alx1, ambp, ankhb, apba2b, arr3b, atp2a1, baz1a, bnip3, bnip3lb, c1galt1lb, cacna1da, casp10, chrm3a, chrna9a, chst1, COL12A1, CREBBP, crkl, crmp1, cspg4, cycsa, cygb1, dchs1b, dpydb, ephb3a, epoa, erbin, ercc8, esr1, evx1, f13a1b, fads2, foxp2, gabrg2, gak, gmnn, grb2b, grid1a, gzmk, hhip, hoxa3a, hoxb6a, htr5ab, ilk, ints6, irak3, itgb8, lrrc17, mapk8ip2, minpp1b, myh7, myog, ndufa5, ndufaf6, ndufb4, nell2a, nf2b, nr3c2, ogt.1, parvg, pax5, pcca, phb2a, pip4k2aa, pla2g4aa, prx, ptbp1a, ptgs2a, ptp4a2b, raly, rela, rgs1, serpinf2a, SH2D2A, slc9a1b, sp7, srpx, stmn1a, sulf2b, syt7b, taf4b, tfap2a, tfdp2, traf3, trpc1, u2af1, xpa, xpo1b (PMID 23557687)
- ccnd1, cdc6, cdca7a, cdca8, cyt1, cyt1l, elavl3, foxd3, fscn1a, her8a, hsp70.2, hsp70.3, icn2, id3, krt91, lrrn1, mcm3, mki67, msx3, pax3a, rrm2, snai1b, sox10, sox9a, tuba5, tubb5, ubc, zic2b (PMID 32644799)
- eef2b, gapdh, hoxa5a, pa2g4b, pgam1a, psmb5, rpl13a, rpl18a, rpl24, rpl4, rpl7a, rps6, rps7, slc25a5, srsf1a, tpt1, txnl4a, vtg2, vtg3, vtg5, vtg6, vtg7 (PMID 18214933)
- ak1, apoa4b.2, atp5mea, cd36, ckma, ckmt2b, col11a1a, col11a2, col2a1a, fabp10a, fabp1b.1, fabp6, pkmb, vtna (PMID 33370691)
- dnmt1, dnmt3aa, dnmt3ab, dnmt3ba, dnmt3bb.2, gnmt, tet1, tet2, tet3 (PMID 27101439)
- ctsba, fthl28, gadd45bb, lamc2, nfkbiaa, slc14a2 (PMID 32836160)
- amh, ddx4, fshr, lhcgr, star (PMID 31272786)
- gabra1, gria1a, oxt, slc6a1a (PMID 34808222)
- apoa1a, cebpa, srebf1 (PMID 29723837)
- foxa2, ins, isl1a (PMID 33471154)
- cnr2, mgll (PMID 29689525)
- runx2a, sparc (PMID 36126548)
- cyp11c1 (PMID 27855330)
- cyp19a1b (PMID 29549734)
- gabpa (PMID 22194820)
- il17ra1a (PMID 31352104)
- mbd2 (PMID 27120497)
- nos2b (PMID 33254711)
- pparab (PMID 36963593)
- pparaa (PMID 32143076)
- thrb (PMID 29763311)
- tpo (PMID 30006815)

Bisphenol A results in increased expression of mRNA:
- aanat2, aars1, abat, abca12, abca3b, abcb4, abcb9, abcc6a, abcf1, abcf3, abhd14b, acot19, acp1, acp6, acsl2, adam8b, adamts1, adamts8a, adamtsl7, adgre10, adgre5b.3, adh8a, adi1, adma, admb, adob, adprh, adprm, adrm1, afap1l1a, afap1l1b, afap1l2, agbl2, agr2, aifm2, aifm4, ak7a, akap12b, aldh18a1, aldh3a2a, aldoca, alg2, alg6, alox5b.3, amfrb, ampd3b, angptl4, ankrd37, anks3, anln, anxa3a, ap1s3b, ap3m1, apcdd1l, aprt, aptx, aqp3a, arf1, arf4a, arf4b, arfgap3, arhgap42a, arhgef1, arhgef38, arhgef3l, arl14, arpc1a, arpc5a, arpc5b, arpp21, arrdc2, arrdc3a, asap2b, asap3, asb4, ascc1, asns, atf3, atf4a, atf5b, atg4c, atl3, atp1a1a.3, atp1a1a.5, atp2a2b, atp6ap1b, atp6v0a2b, atp6v1e1a, atrip, aup1, aurka, aurkb, avil, bach1b, baxb, baz1a, baz2ba, bbc3, bcl10, bcl3, bcl6ab, bcl6b, bcl7ba, bida, bin2b, blvrb, bmb, bmf2, bmp1a, bmp2k, bmp7b, bpnt1, brf1a, bscl2l, btg3, btr23, bzw1b, C11ORF96, c1qtnf12, c4, c4b, c6.2, c7a, c7b, cabp5a, calcoco1b, calr3a, calua, calub, cant1b, cap1, capgb, capn2a, carhsp1, cars1, cars2, cart3, casp20, casp3b, casp8, casp9, catip, cbx7a, cc2d1b, drc7, ccdc141, cfap210, ccdc175, ccdc43, ccl34a.4 (PMID 38730555)
- ccn2a, ccnd1, ccnl1b, cd276, cd2ap, cd40, cd63, cdc34a, cdcp1a, cdh1, cdk2ap2, cdk5rap3, cebpb, cebpd, cecr2, cemip2, cenpe, cenpf, cenpp, cenpv, cenpw, cep152, cers2b, cers5, cfap206, cfap99, cfb, cflara, cfp, chchd2, chd2, chfr, chkb, chmp2bb, chmp4bb, chmp5b, chrng, ciao2a, ciapin1, cilp, ckap2l, clcn2c, cldn11a, cldn2, cldn23.1, cldn5b, cldn7a, cldnb, cldn3d, cldne, cldn3c, clec19a, clec3ba, clic1, clic4, clpp, clpxb, clu, cmss1, cnn2, cnpy1, cntrl, cog2, colec12, coq4, coq8ab, coro1ca, cox7a2a, cpox, crabp2b, crb3b, creb5a, creg1, crfb4, crlf1a, cry4, crybg1b, csde1, cst14b.1, ctnna1, ctnnd1, ctsbb, ctsc, ctsd, cxcl14, cxcl18a.1, cxcl8a, cxcl8b.1, cxcr4a, cyb5r3, cyba, cybb, cygb1, cyp24a1, cyp2aa11, cyp2aa7, cyp3c3, cyp46a1.1, cyp46a1.2, cyth1a, cyth1b, czib, dcp1b, ddit4, dgat1b, dgkb, dhrs13a.1, dhrs4, dhx33, diablob, dimt1l, dkk1a, dkk3b, dlec1, dnaaf1, dnah5l, dnah6, dnai1.2, dnajb1b, dnajc10, dnajc21, dnajc3b, dnase2, dnm2a, dpagt1, dph3, dram1, drc1, drc2, drc9, drg2, dspa, dusp22b, dvl2, dysf, eaf2, ebag9, echdc2, edem1, ednraa, eefsec, efemp2a, efemp2b, efhc1, egfra, ehd1a, eif2ak1, eif2b1, eif4a1a, eif4eb (PMID 38730555)
- eif5a2, eif5b, elf1, elf3, elovl7b, elp4, emilin1a, endog, entpd5b, epb41b, epcam, eprs1, eps8l3a, erap1a, erap1b, esm1, esyt2a, etf1b, ets2, eva1bb, f13a1b, si:ch211-132p1.2, f3a, fa2h, fam53b, farsa, farsb, fbp1a, fbxl3l, fgfr1bl, fhdc2, fhod1, fkbp14, fkbp9, flnca, fn1b, fosl2, foxj1a, foxn4, frs2a, fstl1a, fstl3, fthl28, fthl31, ftr83, ftr86, ftr93, furina, fus, fxyd3, fyco1b, g0s2, gadd45aa, galca, gale, galk1, galns, gars1, gba1, gbp1, gca, gcga, gclm, gcm2, gdpgp1, gemin6, gfer, gfm1, ggact.2, ggh, ggt1a, ggt1b, gkap1, gldc, glod5, glrx, glyctk, gmppab, gmppb, gna12a, gnaia, gng5, gnpnat1, golph3l, golt1bb, gpa33a, gpatch4, gpn2, gpx7, greb1l, grinab, grna, grnb, gtpbp1, gtpbp1l, gucy2ca, gusb, gxylt1b, h1-10, hace1, hars, hbbe1.1, hbegfa, hck, hdac10, hemgn, hephl1a, her8.2, hhla2a.1, hhla2a.2, hif1al2, hif1an, higd1a, hk2, hmbsa, hmbsb, hmcn2, hmgb3b, homeza, hpn, hps1, hsp70.1, hsp70.2, hsp70.3, hsp70l, hsp90b1, hspa1b, hspa8b, hspb1, hsph1, htatip2, hvcn1, hyal2b, hyou1, iars1, iba57, icam3, ifitm1, ikbip, il10rb, il13ra1, il21r.1, il4r.1, il6st, ildr1a, ildr2b, inpp5b, invs, ipo8, iqgap2 (PMID 38730555)
- irak3, irf1b, irf2b, irf3, irf8, irf9, irg1l, isg15, itga11a, itga2.3, jac8, jac9, jagn1b, kcne4, kcnj1a.2, kcnj1a.3, kcnj1a.4, kcnj1a.5, kdelr2a, kdr, keap1a, keap1b, kif11, kif19, kif2c, kif7, klf11b, klhdc7a, kpna2, krt18a.1, krtcap2, kynu, l3hypdh, lama1, lamc2, lars1b, ldlra, ldlrad2, ldlrb, lepa, lepb, lepr, lgals9l1, lgals9l3, lhfpl2a, lifrb, lin28ab, lipib, lman2lb, lmcd1, lmna, lnpka, lonp1, loxl1, loxl4, lrch4, lrp2a, lrrc1, lrrc59, lrrc8ab, lrrc9, lrrk2, lsm1, lsm12b, lsp1b, lxn, ly97.3, lyrm5a, lyve1a, lzts2b, macroh2a1, malt1, manba, map1lc3cl, map3k14a, map3k15, mapkapk3, marc1, marco, mars1, mavs, mb, mbd2, mbtps2, mcl1b, mcm10, mcoln1a, mdfi, med23, memo1, mertka, met, metrnla, mettl23, mfap4.1, mgat1a, mgst3b, mhc1zea, mid1ip1a, mideasb, mindy1, mknk2b, mkrn1, mmp14a, mmp14b, mns1, mob1a, mob3a, mov10a, moxd1, mpp1, mpv17l2, mrnip, mrpl35, ms4a17a.11, ms4a17a.12, ms4a17a.17, ms4a17a.2, ms4a17a.4, ms4a17a.5, ms4a17a.7, ms4a17a.9, msna, msx1b, mtap, mthfr, mustn1b, mvb12a, mvp, MYADM, mych, myh7, myhb, myl4, myl9b, mylka, myo1eb, myofl, nabp1a, napsa, nars1, nceh1b.1, ncf1, nck1a, ndc1, ndufa4l2a, nedd1, nenf, nes, nf2a (PMID 38730555)
- nfe2l2b, nfe2l3, nfybb, nle1, nlrc3, nmt1b, nod2, notchl, noxo1a, npc1, npc2.1, nppb, nr1d4a, nr1d4b, nr2e3, nr2f1b, nrarpa, nsfb, nt5c2l1, nthl1, nuak2, nucb1, nudt5, nup210, nus1, ociad2, orai1a, orc2, ost4, ostf1, otog, otud4, p4ha1b, p4ha2, pacc1, pacrg, palld, paox1, papss2b, parp12a, parp3, parp4, pawr, pcf11, pdap1b, pdgfd, pdia3, pdia4, pdia6, pdlim1, pdss1, pdxdc1, pdzk1ip1, pfkfb3, phf11, phgdh, pigv, pik3c2a, pik3cb, pim2, pipox, pir, pitpnaa, plcb3, plekhg2, plgrkt, plod1a, plod3, plxnc1, pmm2, pms1, pmt, polr3e, pon1, ppp1r15a, ppp1r15b, ppp1r27b, ppp1r3g, ppp4cb, pprc1, prcp, prdm1a, prg4b, prkab1b, prmt6, prr13, prr18, prss23, psap, psat1, psen2, psma3, psma6l, psmb1, psmb3, psmb7, psmc1b, psmc3, psmd13, psmd4b, psme1, psme4a, ptpn22, ptpn3, ptprc, ptrh1, ptrhd1, pus3, pycr1b, pycr3, qars1, rab12, rab25a, rab32a, rab43, rab5ab, rabac1, rabgap1l2, rad23ab, raf1b, ranbp2, rap2b, rars1, rasa1b, rasgef1bb, raver1, rbbp6, rbbp8nl, rbm25b, rbms2a, rcc1, rcn2, rcn3, rffl, rgs12a, rgs5b, rhbdd1, rhoca, rhocb, rhov, rin3, riok3, ripk4, rnaseka, rnaset2, rnf128a, rnf181, rorcb, rpgra, rpgrb (PMID 38730555)
- rplp2a, rpn1, rpp30, rps27l, rras, rrbp1a, rskra, rsph1, rtca, rtcb, runx1, s100a10b, s100b, s100u, sall1b, saraf, sars1, SBNO2, scamp4, sc:d217, scpp8, sdc4, sdr16c5b, sec22ba, sec31a, sele, selenof, selenon, selenow2b, senp6b, septin10, serp1, serpine1, serpinh1b, sesn2, sft2d1, sh3glb1a, sh3pxd2b, sik1, sil1, six2b, slc10a7, slc11a2, slc12a10.2, slc12a10.3, slc12a3, slc12a7a, slc16a3b, slc16a9a, slc20a1b, slc20a2, slc22a7a, slc25a15a, slc25a38a, slc25a55a, slc2a3b, slc2a6, slc30a4, slc35a2, slc35b2, slc35d1b, slc37a2, slc39a13, slc4a1a, slc4a2a, slc4a7, slc66a1, slc7a11, slc7a7, slc7a8a, slc7a8b, slc9a3.1, smad9, smim22, smim8, smn1, smtnl1, smyd5, snai2, snap23.2, snrpd1, snx10a, snx3, snx5, snx9a, socs3a, socs3b, sorbs3, sox4b, sp3a, spag1b, spartb, spata17, spata20, spc25, spef2, spi1a, spi1b, spon2a, spra, sqstm1, srgn, sri, srm, srpx, ssr3, st3gal8, stat1b, stat3, stc1l, steap4, sting1, stk36, stmn4l, stoml2, stx2a, stxbp2, styxl2, susd1, syngr2a, sypl2b, tacc3, tagln2, taok3a, tars1, tax1bp3, tbata, tbc1d2, tbl2, tbx1, tbx16, tbx6, tcirg1b, tcnbb, tdo2a, tecta, tekt1, tfe3a, tfpia, tgfbr2a, tgfbr2b, tgm1l2, tgm2b, thbs1a, tlr5b, tmc1, tmed5, tmed9, tmem130, tmem168a (PMID 38730555)
- tmem176, tmem176l.1, tmem176l.3b, tmem176l.4, peds1b, tmem205, tmem234, tmem238a, tmem263, tmem39a, tmem41b, tmem45a, tmem63a, tmprss13a, tmprss15, tnfaip2b, tnfrsf11a, tnfrsf1a, tnfrsf1b, tnni2a.1, tnnt2e, tomm20a, topaz1, tpcn3, tpm4a, tpm4b, tpmt.2, tpp1, tpte, trabd, traf2b, triap1, trib3, trim55b, trnau1apa, trpm4a, tsg101b, tspan34a, tspan36, tspan7, tstd1, ttc3, tuba5, tusc2b, txlnba, txna, txndc11, txndc5, txnl1, tyk2, uap1, ube2d2l, ube2g2, ube2j2, ubl7b, ubqln4, ubtd1b, uck2b, uhrf1, umps, unc45b, ush1c, usp14, usp28, vamp3, vars1, vaspb, vegfaa, vegfab, vill, vps72b, wasb, wdfy4, wdr12, wdr62, wipf1b, wwp1, xaf1, xbp1, xpo1a, xpo1b, xpo6, xpot, xrcc4, xrn1, yars1, zfp36l1b, znf326, noazfp, znf395a, znf800b, znfl2a (PMID 38730555)
- abracl, acads, ackr3b, actb1, actb2, actc1b, adgrl3.1, adh5, agpat2, ahcy, aktip, alas1, aldh6a1, aldh9a1a.1, aldoaa, alg5, alyref, ampd1, ampd2a, amy2a, anapc13, anapc16, and3, ankrd13c, ankrd33ab, ankrd9, anxa5b, apip, apoa2, apoda.2, aqp1a.1, arf5, arid2, arl14ep, arl4aa, arpc1b, arpc4, arr3a, arrdc3b, aspg, atp2a1l, atp5f1c, atp5f1d, atp5f1e, atp5f1a, atp5mc1, atp5mc3a, atp5mc3b, atp5mk, atp5mea, atp5mf, atp5pd, atp5pf, atp5po, mt-atp6, atp6v1b2b, atp6v1g1, atp6v1h, b2ml, barhl2, bbox1, bcat1, bckdk, bean1, blcap, blmh, bloc1s1, brk1, btf3, btg2, c6ast4, camk1ga, capza1a, cat, ccdc25, ccni, cct4, cct5, cd81a, cd82b, cd9b, cdab, cdc42, cdk1, cdk4, cdkn1ba, cel.1, cel.2, cela1.3, cela1.6, celf3b, ch25hl1.1, chac1, chia.2, cirbpb, ckma, ckmt1, ckmt2a, ckmt2b, cldc1, cldn15lb, cldn3c, cldn7b, cmlc1, cnep1r1, cnot9, commd2, coq3, coq9, cotl1, mt-co1, mt-co2, mt-co3, cox5aa, cox5ab, cox6a1, cox6b2, cox6c, cox7a1, cox7a2a, cox7a2l, cox7c, cox8a, cox8b, cpa1, cpa4, cpa5, cpb1, cpn1, crip1, crp3, cryaa, cryba1b, cryba1l1, cryba2b, cryba4, crybb1, crybb1l2, crybgx, crygm2d1, crygm2d10, crygm2d11, crygm2d12, crygm2d13, crygm2d14, crygm2d15, crygm2d16, crygm2d17, crygm2d2, crygm2d20 (PMID 33243503)
- crygm2d21, crygm2d3, crygm2d4, crygm2d5, crygm2d6, crygm2d7, crygmx, crygmxl2, crygn2, cs, cst14a.2, cst3, ctdspl3, ctrb.1, ctrb.3, ctrl, ctsz, cyt1, mt-cyb, DAP1B, dbi, ddt, dedd2, dhdh.2, dhrs9, dhx15, dlst, dnajc5gb, dnpep, dohh, dpysl5a, dusp23a, dyrk2, eci1, ecrg4a, eif1b, eif2s3, eif3f, eif3g, eif3ha, eif3i, eif3ja, eif4a3, eif4ebp1, eif4ebp3, eif4ebp3l, ela2, ela2l, ela3l, elac1, elocb, elovl7a, emp2, eno1a, epdl1, epdl2, erh, ewsr1a, exosc3, fabp10a, fabp2, fabp3, fabp6, fads2, fam168a, mims1a, mims2, fam32a, fbxl14a, fhl2a, fkbp1aa, flcn, fntb, folr, foxc1a, fth1a, fthl27, fuca1.1, fuca2, fxyd2, fxyd3, fxyd6l, gabarapl2, gadd45ga, gapdh, gapdhs, gbp, gch1, gchfr, gcsha, gemin7, gip, gja1b, glula, glulb, gngt1, gngt2a, gngt2b, gpx1b, grifin, grm6b, grna.1, gsta.2, gstk1, gsto1, gstp1.2, h1-0, h2az2a, h3f3b.1, habp2, her4.1, hes4, hgd, higd2a, hist2h2l, hmgcl, hnrnpa0l, hnrnpa1b, hnrnpdl, hnrnpl2, hsd17b12a, hspa8, hspb11, hspb6, hspe1, icn, icn2, id1, id2a, ier3ip1, ier5, ist1, itm2cb, jpt2, kcnd3, klhl21, krt1-19d, krt1-19e, krt17, krt96, krt97, lamp1b, lamtor5, lancl1, lclat1, ldb3a, lgals2b, lgals3b, lim2.3, linc.setd1ba (PMID 33243503)
- llgl2, lrrtm1, lsm12a, lsm3, lsm7, lsm8, lygl1, lyrm2, lyrm4a, malb, mapre1b, mcl1a, mcrip2, mdh1aa, mdh2, med11, med31, mep1a.1, mfap2, mgst1.2, mgst2, mgst3a, mia, mibp2, mid1ip1b, mif, mir124-3, mknk1, mllt11, mmadhca, mob1ba, mob4, mpc1, mpc2b, mrpl15, mrpl41, mrps10, mrps18c, mrps24, mt2, mtbl, myl1, myl13, mylz3, naa10, naa20, nccrp1, ncoa4, mt-nd2, mt-nd3, mt-nd4, ndrg1a, ndrg1b, ndrg3a, coxfa4b, ndufa6, ndufa7, ndufa8, ndufa9a, ndufab1a, ndufab1b, ndufb11, ndufb2, ndufb3, ndufb4, ndufb5, ndufb6, ndufb8, ndufc1, ndufs1, ndufs3, ndufs4, ndufs8a, ndufv1, ndufv2, nfil3, nhp2, nipsnap2, nme2b.1, nme2b.2, nob1, nop10, nop16, npc2.1, nr2f6a, nrgna, nrn1a, nsg2, nudt9, nupr1a, oaz1b, oaz2b, oclna, olfm2a, olfml3b, onecut1, opn1lw2, opn1mw1, opn1sw1, oser1, ostc, otx5, pals2a, pcbd1, pck2, pde6gb, pdhx, pdzd11, pepd, pfdn1, pfdn4, pfdn6, pfn1, pgam1a, phb1, phb2a, pin1, pkib, pkmb, pla2g12b, pla2g1b, pllp, plp1b, pmp22a, pnp4b, pnp5a, poldip2, ponzr5, ppdpfa, ppdpfb, ppiaa, ppp1cab, ppp3r1b, ppp6c, prdx2, prdx3, prelid1a, proser1, prpf39, prph2a, prss1, prss59.1, prss59.2, psenen, psma1, psma5, psma6b, psmb2, psmd11b, ptgdsb.1 (PMID 33243503)
- ptgdsb.2, ptgr1.2, ptp4a2b, puf60b, pvalb2, pvalb3, pvalb4, pvalb5, pvalb7, pvalb8, pvalb9, r3hdm1, rab14, rac1a, rack1, ranbp9, rbfox3a, rbm4.3, rbms1a, rbp2a, rbp4, rbp4l, rbpms2b, reep5, rer1, rhbdl2, rhebl1, rho, rimkla, riox2, rlbp1b, rltgr, rnasekb, rnf185, rnf7, rogdi, rpia, rpl10, rpl12, rpl13a, rpl15, rpl17, rpl18, rpl18a, rpl19, rpl22, rpl23, rpl23a, rpl24, rpl27, rpl29, rpl31, rpl32, rpl34, rpl35, rpl35a, rpl37, rpl38, rpl39, rpl4, rpl41, rpl5b, rpl7a, rpl8, rplp0, rps10, rps11, rps13, rps14, rps15, rps15a, rps16, rps17, rps19, rps2, rps20, rps21, rps25, rps26, rps26l, rps27.1, rps29, rps3, rps4x, rps5, rps6, rps7, rpsa, rrad, rtn4b, rtn4ip1, s100a10a, s100s, s100v1, sat1a.2, scamp5b, sdcbp2, sdha, sdhc, sec14l7, sec24a, sec61a1a, sec61b, sec61g, selenoj, selenop2, serinc5, serpinb1, sf3a2, sh3bgrl, shisa10.1, slain2, slc1a2b, slc22a6l, slc25a3b, slc25a5, slc25a55b, slc35e1, slc38a2, slc38a3b, slc38a5b, slc45a2, slc49a4, slc6a19b, slc6a1a, slc9a7, slco1d1, smim13, smim15, snrka, snrpb, snrpe, sod1, spcs1, spink4, srsf2a, srsf6a, srsf6b, ssbp3b, ssr4, sst1.1, sst6.1, stard14, sult2st1, sult4a1, sumo2b, sycn.2, syngr2b, taf10, taf12 (PMID 33243503)
- taf15, tbc1d7, tcp1, tdh, tfap2c, tfg, tgif1, thy1, timm17a, timm8a, timm9, tm4sf21b, tm4sf4, tmed1b, tmed2, tmem147, tmem176l.2, tmem258, tmem38a, tmod4, tmsb1, tmub1, tnni2b.1, tnrc6c1, tomm40, tomm5, tomm7, tpi1a, tpt1, trappc2, trim101, trim63a, tsc22d3, tspan9a, tspo, ttc13, ttc36, tuba8l2, tubg1, txn2, txnipa, u2af1, uba52, ubb, ubc, ube2al, ube2e3, ube2j1, ube2v1, ufm1, unc119b, uqcc3, uqcr10, uqcrc2a, uqcrfs1, uqcrq, uraha, vdac3, vps29, vta1, vwa5a, vwde, wars1, wdr20a, wdr83os, wdtc1, wfdc2, xpnpep1, ypel3, zcrb1, znf410, znf593, znf76 (PMID 33243503)
- a2m2e, abca1b, abcc12, abcc2, acat2, acmsd, aco1, acot20, acsf3, adam8a, adgra3, adh8b, adka, adprhl1, aebp1a, afp4, agpat9l, agt, aifm3, ak3, akr1a1a, akr1b1.1, alas2, aldh1l1, aldh2.1, aldh4a1, aldh9a1b, alg8, alkbh2, ambp, amdhd1, amn, angptl1a, angptl3, anos1b, anpepb.1, aoc2, aox5, ap1m2, ap2s1, apoa1a, apoa1b, apoa4a, apoba, apobb.1, apoc2, apoea, apom, aqp11, aqp12, aqp8a.2, arcn1b, arsa, aspdh, atp6ap2, atp6v0b, atp6v0ca, atp6v1c1b, b3gnt2b, b3gnt9, bckdhbl, bco1l, bgna, bmp16, bmper, bpnt2, bri3bp, bsg, btd, c8a, c8b, c8g, c9, ca4b, cahz, cbr1l, ccdc47, cd164, cd248b, cdh6, cdipt, cdk20, cdk5rap1, cdk6, cdk9, cdkn1a, celsr1b, ces2a, ces3, cfh, cfhl1, cfhl2, cfhl4, cga, cgref1, chac2, chchd6b, chid1, chmp6b, chpf2, chpt1, chrna7a, chst2a, chsy3, cisd2, ckba, clta, cmbl, cmpk1, cnih1, cnnm2b, col2a1a, col9a1a, colec11, cops5, cox4i1l, cox6b1, cpb2, cpo, cpvl, crabp1b, creb3l3a, creld2, crtac1a, cryz, csad, csnk2a2a, csnk2b, ctbs, cthrc1a, ctsa, ctsl.1, ctsla, cubn, cxcl8b.3, cyb5a, cyb5b, cyb5r2, cycsb, cyp1b1, cyp1c2, cyp20a1, cyp26b1, cyp2aa1, cyp2aa4, cyp2aa8, cyp2aa9, cyp2k19, cyp2k21, cyp2p9 (PMID 30248606)
- cyp2x7, cyp2x9, cyp2y3, cyp3c4, cyp4v2a, cyp7a1, cyp7b1, cyp8b1.1, cyyr1, dad1, dclre1b, dcxr, ddx11, ddx5, decr2, derl1, dgat1a, dgat2, dhcr7, dhfr, dhrs1, dhrs11b.1, dhrs3b, dhx40, dnph1, dpep1, dtymk, ebp, ech1, echdc3, edem3, efnb2b, egln3, elovl5, elovl8b, emc10, emc6, emilin1b, enosf1, enpp6, entpd3, entpd4, eny2, eogt, epd, erlec1, ero1a, etnppl, f2, f7, f7i, f9b, fabp7a, fah, fahd1, faxdc2, fbln5, fga, fgb, fgf2, fgg, fhit, fkbp10a, fkbp11, fkbp2, fkbpl, foxred1, ftcd, g2e3, g6pc1a.2, g6pd, galnt1, galnt11, galnt2, gatm, gcgra, gch2, gclc, gcshb, gde1, gdf6a, gdpd1, gdpd5b, ggctb, ghdc, glb1l, glg1b, glrx3, glsb, glt8d1, gltpa, gltpd2b, gng12a, gnmt, gnpda2, gnrh2, gpaa1, gpx3, grhprb, gsta.1, gstm.3, gsto2, gstr, gstt1a, qtman, haao, hao1, hao2, hbae3, HBZ, hells, hexb, hkdc1, hmox1a, hnmt, hoga1, hp, hsd17b12b, hyal2a, iah1, idh1, igfbp2a, ilf2, hacl2, impa1, itga10, itih2, jam2b, jmjd6, kcng4a, kdelr2b, kdm8, kng1, lamp2, lap3, lcn15, leap2, leg1.2, lgmn, lhfpl2b, lhfpl6, lias, lipca, lipf, lman2, lrp2b, lrpap1, magoh, mamdc2b, man2b1 (PMID 30248606)
- map3k7, masp1, masp2, mat1a, matn1, mbl2, mcfd2, mdka, meltf, mesd, mettl14, mfsd12a, mfsd2aa, mfsd8, mgat2, mgat4a, mogat2, mrpl53, msrb2, mst1, mtch2, mthfd1a, mthfd1l, mthfd2, mvda, mvk, mydgf, naa40, naga, naglu, naxe, ncalda, ncbp2, ndnl2, ndor1, ndufb9, nek1, nek8, neu1, nit2, nkain4, nlgn4xb, noxo1b, nrd1b, nt5e, nucb2a, nudt15, odc1, oit3, olfml2a, oxct1b, p2rx4a, paics, pbld, pcdh2a8, pcolcea, pcyox1l, pcyt1bb, pcyt2, pdgfaa, pdgfra, pdgfrl, pdxka, pgd, pgp, phb2b, phka2, phospho1, pi4k2b, pigb, pigf, pigs, pla2g12a, pla2g15, pld1a, plg, pltp, pm20d1.1, pmelb, pnpla8, pofut3, polr2h, pora, ppat, ppp4ca, ppt1, prdx4, prdx6, prkacba, prkar2aa, prkcsh, proca, proca1, prps1b, prxl2b, ptges3b, pygl, pyyb, qsox1, rab13, rab1ab, rbm8a, rbp2b, rdh1, rdh10b, rfc2, rfk, rgn, rhoaa, rhoab, rnasel3, rnf121, rpap2, rpe, rps6kb1a, rrm2, rspo2, ruvbl1, ryk, sar1b, sat1a.1, scara5, sccpdha.1, scp2a, scpep1, sdc2, sdr42e2, sec61a1b, selenbp1, serpina1, serpina1l, serpinf2a, serpinf2b, serping1, serpinh2, sfrp1a, sgpl1, sh3bgrl3, shbg, shhb, shisa3, shmt1, shmt2, sigmar1, skp1, slc12a2, slc13a4, slc16a12a, slc16a1a, slc16a1b (PMID 30248606)
- slc16a5a, slc16a6b, slc17a5, slc18b1, slc1a1, slc1a4, slc22a16, slc67a1, slc25a10b, slc25a1b, slc25a20, slc25a25a, slc25a25b, slc25a39, slc26a3.2, slc27a2b, slc29a1b, slc29a2, slc2a11a, slc2a11b, slc2a5, slc2a8, slc30a1a, slc30a1b, slc35b4, slc35f6, slc37a4a, slc43a2b, slc46a1, slc51a, slc52a3-1, smpdl3b, sned1, snx30, soat2, sod3a, sord, sost, sostdc1a, spam1, spink2.3, spns1, sephs3, sptssa, sqlea, sqor, srd5a2a, ssr2, st3gal3a, st3gal3b, st3gal4, st3gal7, st8sia7.1, stab2, stim1a, stm, stt3a, suclg2, sult1st1, sult1st3, sult1st6, sult2st2, sult3st3, sumf2, tab3, taldo1, tcn2, tfa, tgfb2, tha1, thbd, thnsl2, thoc6, timm10, timp2a, timp2b, tktb, tm7sf2, tmco1, tmed10, tmed1a, tmem123, tmem184a, tmem97, tmigd1, tnfaip8l3, tor1l3, tpcn1, tph1b, tpk1, tpmt.1, trabd2b, tram1, triqk, txndc17, txndc9, tyr, tyrp1b, uba3, uchl5, uggt2, ugt1a1, ugt1b2, ugt1b5, ugt1b7, ugt2a4, ugt5a2, ugt5b3, ugt8, uox, urad, usp49, uxs1, vmp1, vtna, vtnb, wee1, wnt2bb, xpnpep2, xrcc5, ywhaqb, zdhhc6, zdhhc9 (PMID 30248606)
- aifm1, akt2, ambra1a, ambra1b, anapc1, apaf1, atg16l1, atg2a, atg2b, atm, atr, bcl11aa, bcl2a, bcl2l13, bcl9, birc5a, bub1, bub1ba, bub1bb, casp8ap2, ccna1, ccna2, ccnb1, ccnb2, ccne1, cdc16, cdc20, cdc25b, cdc27, cdc45, cdc6, cdc7, chek1, chek2, crebbpa, daxx, dnmt3ba, dnmt3bb.1, dnmt3bb.2, dnmt3bb.3, dre-mir-724, e2f3, e2f5, eif2ak3, ep300a, epg5, ern1, espl1, esrp2, esrrga, ezh2, gopc, gpr160, gpr161b, gpr179, gpr61, gpr63, gprc5ba, grid1b, grid2ipb, hdac11, hdac4, hdac5, hspa4a, hspd1, htt, insrb, itpr1b, itpr2, itpr3, lmnb1, mad1l1, mad2l1, map10, map1lc3c, map1sa, map2k4a, map2k6, map3k14b, map3k4, map4k4, map4l, map7b, map7d2b, map7d3, mapk1, mapk3, mapk9, mcm2, mcm4, mcm5, mir122, dre-mir-184-1, mir202, dre-mir-205, mir458, mir499a, mir725, orc1, orc6, parp1, pdpk1b, pik3ca, plk1, pth1a, pth2ra, rtn1a, sirt7, skp2, smad2, stag1b, tnfaip8l1, tp53bp1, tp53bp2b, traf2a, trip10a, trip11, trip12, trip13, trip6, ttk, tuba8l4, uvrag, wee2 (PMID 29027980)
- aftphb, antxr2a, aqp1a.2, asb7, baiap2b, bcas3, btaf1, c6ast3, cep63, cnbpa, ctsba, dhrs13l1, ethe1, fancc, fanci, foxg1c, gabrb2b, gsr, gstp1.2, gxylt2, he1.1, he1.2, hmgb2a, hsd3b7, igfbp1b, igsf11, kbtbd7, kctd1, litaf, mafga, mcee, mlx, myo15aa, net1, neurog1, nfkb2, nfkbiz, nudt19, nyap2a, pargl, pax3a, phtf2, pi4kab, pkd1l2b, pomk, prdx1, prkcbb, ptprz1b, qtgal, rad21b, rpe65a, s100z, scarb1, scarb2a, sdk1a, sgk1, skic8, slc25a46, slc6a4a, smarca2, sp8b, spon1a, stub1, sult6b1, syngr1b, tcf7l2, tmem204, tmem54a, tmem79a, trpc5a, txnipb, ubiad1, uroc1, vtg4, ybx1, yy1b, zdhhc1, zfyve28, znf706, znf740b (PMID 29458080)
- adpgk2, ago2, agrn, anxa2b, bcam, cdk8, col11a1a, col5a2a, cry3b, ecpas, fbxo11b, fdx1, fermt2, gabpa, gba2, kif23, myh9b, notch1b, p4hb, pkd1a, plekhh1, ppp1r3ab, pum2, rnf183, slc16a9b, slc1a5, slc7a3a, tm9sf5 (PMID 37752410)
- arr3b, bnip4, capn2l, ccl20a.3, cd28l, ctss2.1, dusp2, dusp5, fosaa, fosab, fosb, fosl1a, gadd45ab, gadd45bb, gnat1, grk7a, guca1d, jdp2b, jund, kif2a, nfkbiaa, nr4a1, pmaip1, ptgs2b, rel (PMID 32208220)
- cisha, cspg4bb, cyp2r1, eef1a1l1, hamp, hbae1.1, hbae1.2, hbae1.3, hbae5, hbbe1.2, hbbe1.3, hbbe2, hdac9b, iqcb1, junbb, klf2a, pck1, slx4ip, socs1a (PMID 32836160)
- agtpbp1, apoeb, atp5pb, camk2d1, casp6a, e2f4, efnb1, egr2a, saxo6, myclb, ncln, snrnp35, sp4, vtg3, znf384a (PMID 22194820)
- ahsgb, apoc1, bco1, bhmt, cd74a, cd74b, gck, nfkbiab, pcxa, pcxb, prlra, sptlc2a (PMID 35598417)
- ccl20b, cd36, cyp1c1, fabp1a, gadd45ba, gpx1a, mttp, pparg, spag1a, srebf1, tlr1, vtg2 (PMID 31352104)
- cxcl18b, ifng1, il10, il1b, irak4, keap1a, myd88, nfe2l2a, nos2a, sarm1, tlr3, TNF (PMID 23606268)
- gstt1b, hexd, hk1, jac10, ndufs7, nhlrc2, nudcd2, pabpc4, ppie, tomm22, tyw5 (PMID 36851052)
- fzd10, fzd6, fzd7a, fzd8b, junba, sfrp5, wnt10b, wnt8a (PMID 26562050)
- kcnab1a, kcnh4a, kctd12b, kctd13, kctd4, ryr1a, ryr2a, ryr3 (PMID 36805134)
- abhd4, adipoqb, cfd, cnr1, mgll, napepld, srebf2 (PMID 27014939)
- acaca, atf6, cebpa, ddit3, fto, hspa5, ythdc1 (PMID 32143076)
- casp3a, cyp11a1.1, dnmt1, esr2b, fshr, star, tp53 (PMID 26911650)
- ifng1, il11a, il12a, il6, nkap, nos2a, tnfa (PMID 29195089)
- abcb11a, cyp2k18, f13a1a.1, gstp1.1, ugdh, ugt5d1 (PMID 28780062)
- fshb, gnrh3, kiss1, kiss1ra, lhb, sv2 (PMID 26653335)
- cnmd, plcg1, sox10, sox9a, tgfbr1a (PMID 37689172)
- acsl5, agpat4, fabp1b.1, slc27a4 (PMID 36811785)
- apoa4b.1, fabp4a, fasn, fitm2 (PMID 29723837)
- dio1, hhex, thraa, ttr (PMID 30639807)
- dkk1b, nfe2l1a, qdpra, wnt3a (PMID 35835282)
- gad1b, slc12a5b, slc17a7a, slc32a1 (PMID 34808222)
- GH, igf2b, igfbp1a, igfbp6b (PMID 29803886)
- baxa, casp3a, jun (PMID 28083739)
- lyz, mmp13a.1, mmp9 (PMID 28806546)
- nr3c1, nr3c2, tshba (PMID 21684237)
- sult1st2, sult1st5, ugt1ab (PMID 25544063)
- bmp2a, trpv4 (PMID 36126548)
- cyp17a1, hsd3b2 (PMID 27855330)
- cyp3a65, nr1i2 (PMID 31352099)
- dagla, faah (PMID 29689525)
- elovl6, scd (PMID 33993092)
- fis1, opa1 (PMID 37741213)
- gper1, kdm6bb (PMID 30818116)
- gpt2, slc16a3b (PMID 39855486)
- hand2, kat6a (PMID 31126002)
- kiss1ra, kiss2 (PMID 30893755)
- pax8, tg (PMID 23238275)
- pdx1, ptf1a (PMID 33471154)
- ahr2 (PMID 29902668)
- cxcl12a (PMID 31349731)
- cyp19a1a (PMID 28765074)
- cyp19a1b (PMID 11399458)
- cyp19a1b (PMID 30906313)
- cyp1a (PMID 27314163)
- cyp26a1 (PMID 22281776)
- esr1 (PMID 26032098)
- esr2a (PMID 29397701)
- ppargc1a (PMID 25514059)
- ptgs2a (PMID 33706241)
- rxrba (PMID 36963593)
- serpinc1 (PMID 23557687)
- slc5a5 (PMID 30006815)
- tgfa (PMID 33254711)
- tgm1 (PMID 30826544)
- tnfb (PMID 39216304)
- vtg1 (PMID 17366571)

Bisphenol A results in decreased expression of mRNA:
- abca4a, abcf2b, abhd3, ablim1a, abr, abraa, acat1, acsbg2, acsl4a, acss2l, acta1a, acta1b, actc1a, acte1, actr3b, adam23a, adarb1a, adcy2a, adcy3a, adcy8, adcyap1b, adcyap1r1a, add3b, adgrb1b, adgrb3, adkb, adnpb, adrb2a, adss2, agxta, agxtb, ahdc1, ahsgb, ak5, akr1a1a, aldh4a1, aldh7a1, amd1, ampd2b, angptl3, ankdd1a, ankha, ankrd13d, ankrd1b, ankrd29, ankrd33aa, ankrd33ab, ankrd55, ano11, ano2b, ano8a, anos1a, anxa5a, apoda.1, appb, aqp8a.1, arf3a, arhgap12b, arhgap27, arhgef10lb, arhgef9a, arhgef9b, arl3l1, arl3l2, arr3a, arr3b, asah2, asap1b, asic4a, asic4b, asphd1, asphd2, astn1, atp1a1b, atp1a3a, atp1a3b, atp1b2a, atp1b2b, atp1b3b, atp2a3, atp2b2, atp2b3a, atp6ap1lb, atp6v0a1b, atp6v0a2a, atp6v0d1, atp6v1aa, atp6v1ab, atp6v1b2b, atp6v1c1b, atp6v1e1b, atp6v1f, atp6v1h, atp6v0e2, baiap2b, barhl1b, basp1, bcl2b, bcl6aa, bcl7a, bco2a, bglapl, bokb, brcc3, brinp2, brinp3a.1, brinp3b, btbd17a, btbd6a, nwk, c1ql4a, c1qtnf4, C24H8ORF34, c2cd2l, C3H17ORF75, ca10a, ca10b, ca4b, ca8, cabp4, cabp5b, cacna1eb, cacna2d3, cacnb4b, cacng2b, cacng4a, cacng8a, cacng8b, cadm2b, calb1, calb2a, calb2b, calca, calm2a, caln1, camk1db, camk1ga, camk1gb, camk2a, camk2d1, CAMK2N1, camk4, camkk1b, camkva, carmil3, casq1a, cavin4b, cbarpb, cbln1, cbln12 (PMID 38730555)
